Caprolactam degradation in an organism that the file does not name
Subsystem of OptFlux repository model iCyc792, a genome-scale metabolic model of an organism that the file does not name. It holds 1 reaction and 1 gene.
The model file names no subsystems; reactions are grouped by the subsystem or pathway that their identifiers have in BiGG, VMH, KEGG or MetaCyc, so a group may be only a fragment of its pathway.

1. epsilon-Caprolactone lactonohydrolase, EC 3.1.1.17
   H2O + 2-Oxepanone => H+ + 6-Hydroxyhexanoate  (cytosol)
   Genes: PCC7424_0063